MNXR105424: Postulated transport reaction

Reaction: (25R)-3alpha,7alpha,12alpha-trihydroxy-5beta-cholestan-26-oyl-CoA [side 1] + H(+) [side 2] + ADP [side 2] + phosphate [side 2] = (25R)-3alpha,7alpha,12alpha-trihydroxy-5beta-cholestan-26-oyl-CoA [side 2] + ATP [side 2] + H2O [side 2]
Mass and charge balanced. Transport between compartments.
Compounds:
- (25R)-3alpha,7alpha,12alpha-trihydroxy-5beta-cholestan-26-oyl-CoA (MNXM1103601; chebi:58677), C48H76N7O20P3S, charge -4, SMILES C[C@H](CCC[C@@H](C)[C@H]1CC[C@H]2[C@@H]3[C@H](O)C[C@@H]4C[C@H](O)CC[C@]4(C)[C@H]3C[C@H](O)[C@]12C)C(=O)SCCNC(=O)CCNC(=O)[C@H](O)C(C)(C)COP(=O)([O-])OP(=O)([O-])OC[C@H]1O[C@@H](N2C=NC3=C2N=CN=C3N)[C@H](O)[C@@H]1OP(=O)([O-])[O-]
- H(+) (MNXM1; mnx:PROTON), H, charge 1, SMILES [H+]
- ADP (MNXM40333; chebi:456216), C10H12N5O10P2, charge -3, SMILES NC1=NC=NC2=C1N=CN2[C@@H]1O[C@H](COP(=O)([O-])OP(=O)([O-])[O-])[C@@H](O)[C@H]1O
- phosphate (MNXM9; chebi:43474), HO4P, charge -2, SMILES [H]OP(=O)([O-])[O-]
- ATP (MNXM3; chebi:30616), C10H12N5O13P3, charge -4, SMILES NC1=NC=NC2=C1N=CN2[C@@H]1O[C@H](COP(=O)([O-])OP(=O)([O-])OP(=O)([O-])[O-])[C@@H](O)[C@H]1O
- H2O (WATER; mnx:WATER), H2O, charge 0, SMILES [H]O[H]

The same reaction in each source database:
- BiGG r1014 (Postulated transport reaction): H+ [endoplasmic reticulum] + Phosphate [endoplasmic reticulum] + ADP C10H12N5O10P2 [endoplasmic reticulum] + 3alpha,7alpha,12alpha-Trihydroxy-5beta-cholestanoyl-CoA [peroxisome] = H2O H2O [endoplasmic reticulum] + ATP C10H12N5O13P3 [endoplasmic reticulum] + 3alpha,7alpha,12alpha-Trihydroxy-5beta-cholestanoyl-CoA [endoplasmic reticulum]
- VMH r1014: Water [endoplasmic reticulum] + (25R)-3alpha,7alpha,12alpha-trihydroxy-5beta-cholestan-26-oyl-CoA(4-) [endoplasmic reticulum] + ATP [endoplasmic reticulum] => (25R)-3alpha,7alpha,12alpha-trihydroxy-5beta-cholestan-26-oyl-CoA(4-) [peroxisome] + ADP [endoplasmic reticulum] + h [endoplasmic reticulum] + hydrogenphosphate [endoplasmic reticulum]
